Organism: Serratia proteamaculans 568
Source: RegPrecise 3
Regulator type: RNA regulatory element
Size: 2 genes in 2 operons
Method: comparative genomics reconstruction; positions are relative to the first gene's start codon

Regulated operons:
Operon ykoY
  Element: TGCCGTGCAAAGGGG... at -217 (score 66.5)
  ykoY (Spro_4318): Membrane protein TerC, possibly involved in tellurium resistance
Operon COG1971
  Element: GCGCCGTCATTGGGG... at -194 (score 55.4)
  COG1971 (Spro_2817): Putative membrane protein, COG1971

Regulon: yybP-ykoY regulon
Regulator family: RF00080
Regulog: yybP-ykoY - Enterobacteriales
